# Parkinson's disease

Organism: Mus musculus
Source: PhosphoSitePlus disease-associated sites

Proteins with increased modification (4):
- Apex1 (apurinic/apyrimidinic endonuclease 1): T232-p increased; PMID 20473298
- Mapt (microtubule-associated protein tau): S701-p increased (In midbrain, significant hyperphosphorylation in PD mouse model); T497-p increased (In midbrain, significant hyperphosphorylation in PD mouse model); T504-p increased (In midbrain, significant hyperphosphorylation in PD mouse model); S688-p increased (In midbrain, significant hyperphosphorylation in PD mouse model); S554-p increased (In midbrain, significant hyperphosphorylation in PD mouse model); S527-p increased (In midbrain, significant hyperphosphorylation in PD mouse model); S648-p increased (In midbrain, significant hyperphosphorylation in PD mouse model); S714-p increased (In midbrain, significant hyperphosphorylation in PD mouse model); S696-p increased (In midbrain, significant hyperphosphorylation in PD mouse model); PMID 25394490
- Sh3glb1 (SH3-domain GRB2-like B1 (endophilin)): T145-p increased (in Parkinson's disease model, A53T mutant of ?-synuclein); PMID 21499257
- Snca (synuclein, alpha): S129-p increased; PMID 17360705

Proteins with decreased modification (2):
- Htra2 (HtrA serine peptidase 2): S400-p decreased (In a murine model G399S mutation had decreased S400 phosphorylation.); PMID 21701498
- Lrrk2 (leucine-rich repeat kinase 2): S910-p decreased (phosphorylation of this site and interaction with 14-3-3 were abolished in the LRRK2[R1441C] knockin mice); S935-p decreased (phosphorylation of this site and interaction with 14-3-3 were abolished in the LRRK2[R1441C] knockin mice); PMID 20642453
